Wnt signaling pathway
Organism: Gallus gallus. WikiPathways WP785.
This pathway was inferred from Homo sapiens pathway WP428(r28695)] with a 77% conversion rate.
Classified as: Wnt signaling pathway

Wnt proteins are secreted morphogens that are required for basic developmental processes, such as cell-fate specification, progenitor-cell proliferation and the control of asymmetric cell division, in many different species and organs. There are at least three different Wnt pathways: the canonical pathway, the planar cell polarity (PCP) pathway and the Wnt/Ca2+ pathway. In the canonical Wnt pathway, the major effect of Wnt ligand binding to its receptor is the stabilization of cytoplasmic beta-catenin through inhibition of the bea-catenin degradation complex. Beta-catenin is then free to enter the nucleus and activate Wnt-regulated genes through its interaction with TCF (T-cell factor) family transcription factors and concomitant recruitment of coactivators. Planar cell polarity (PCP) signaling leads to the activation of the small GTPases RHOA (RAS homologue gene-family member A) and RAC1, which activate the stress kinase JNK (Jun N-terminal kinase) and ROCK (RHO-associated coiled-coil-containing protein kinase 1) and leads to remodelling of the cytoskeleton and changes in cell adhesion and motility. WNT-Ca2+ signalling is mediated through G proteins and phospholipases and leads to transient increases in cytoplasmic free calcium that subsequently activate the kinase PKC (protein kinase C) and CAMKII (calcium calmodulin mediated kinase II) and the phosphatase calcineurin.

Source: KEGG.

Steps of the pathway (the order is not curated; it follows the arrows of the diagram):
1. (FZD3, FZD8, FZD10, FZD7, SFRP4, FZD1, FZD6, FZD5, FZD9, FZD2) -> (DVL3 (DVL2), DVL2, RCJMB04_2d20 (DVL1)) (dashed line)
2. (DVL3 (DVL2), DVL2, RCJMB04_2d20 (DVL1)) -> Cytoskeleton (dashed line)
3. (DVL3 (DVL2), DVL2, RCJMB04_2d20 (DVL1)) -> RHOA:RAC1 complex
4. (DVL3 (DVL2), DVL2, RCJMB04_2d20 (DVL1)) -> PPP2R5C:PPP2R5E complex (dashed line)
5. (DVL3 (DVL2), DVL2, RCJMB04_2d20 (DVL1)) -> FRAT1 (dashed line)
6. (DVL3 (DVL2), DVL2, RCJMB04_2d20 (DVL1)) -| AXIN1
7. RHOA:RAC1 complex -> (MAPK9, MAPK10)
8. (MAPK9, MAPK10) -> Apoptosis
9. PPP2R5C:PPP2R5E complex -| AXIN1
10. AXIN1 <-> GSK3B (GSK3A) (inhibited by FRAT1)
11. LDLR -> (DVL3 (DVL2), DVL2, RCJMB04_2d20 (DVL1)) (dashed line)
12. FZD6 -> (PRKCB, PRKCH, RCJMB04_12k21 (PRKD1), RCJMB04_5a10 (PRKCA), PRKCE, PRKCG, PRKCQ, RCJMB04_16p24 (PRKCI), PRKCZ, PRKCD) (with FZD5, FZD3; dashed line)
13. CSNK1E -> AXIN1 (dashed line)
14. CTNNB1 -> Phosphorylated (with APC, P)
15. Phosphorylated -> Ubiquitin Tagged B - Catenin
16. Ubiquitin Tagged B - Catenin -> 26S Proteasome Degredation
17. PAFAH1B1:FBXW2 complex -> -Catenin
18. TCF-1/LEF -| (PLAU, CCND1, JUN, CCND3, FOSL1, MYC, CCND2) (inhibited by CTNNB1)

Also drawn, without a connecting line: Frizzled Ligands (WNT3A, WNT7A, WNT11, WNT1, WNT5B, WNT2, WNT2B, WNT6, WNT5A, WNT16, WNT4, WNT3 (WNT3A), WNT10B, WNT7B, WNT10A)

Gene products (54): DVL2, RHOA, RAC1, PLAU, PRKCB, PRKCH, GSK3A, APC, WNT3A, FZD3, MAPK9, CSNK1E, CCND1, LDLR, FZD8, PRKD1, WNT7A, WNT11, WNT1, PRKCA, JUN, FZD10, FZD7, PPP2R5C, WNT5B, CTNNB1, WNT2, PRKCE, WNT2B, SFRP4, PAFAH1B1, WNT6, CCND3, WNT5A, FZD1, WNT16, FZD6, WNT4, PPP2R5E, AXIN1, PRKCQ, FZD5, WNT7B, DVL1, PRKCI, WNT10A, MAPK10, MYC, PRKCZ, CCND2, FZD9, FBXW2, PRKCD, FZD2

Diagram labels: Recruitment to Unknown; Ubiquitin Conjugating Enzyme; Nucleus; Transcriptional Activation
Notes on components:
- GSK3B (GSK3A): MOUSE:KG38 MOUSE
References:
- Nusse R (2005) Wnt signaling in disease and in development. Cell Res. PMID 15686623